Data on one enzyme class from the literature (BRENDA) (part 2 of 3)
Reaction: N1-acetylspermidine + O2 + H2O = putrescine + 3-acetamidopropanal + H2O2
Natural substrates and products in Saccharomyces cerevisiae: flavoprotein oxidase Fms1 catalyzes the oxidation of spermine and N1-acetylspermine to spermidine and 3-aminopropanal or N-acetyl-3-aminopropanal [Adachi 2012a]; N1-acetylspermine + O2 + H2O -> spermidine + N-acetyl-3-aminopropanal + H2O2 [Adachi 2012a, Adachi 2012b]; spermine + O2 + H2O -> spermidine + 3-aminopropanal + H2O2 [Adachi 2012a, Adachi 2012b]
Substrates and products in Saccharomyces cerevisiae: (3R,3'R)-dimethylspermine + 2 O2 + 2 H2O -> putrescine + 2 3-aminobutanal + 2 H2O2 [Keinaenen 2018]; (3S,3'S)-dimethylspermine + 2 O2 + 2 H2O -> putrescine + 2 3-aminobutanal + 2 H2O2 [Keinaenen 2018]; Fms1 prefers (S,S)- to (R,R)-diastereoisomer, but with notably lower kcat in comparison with spermine. Fms1 is prone to aldehyde supplementation in its regioselectivity, i.e. the cleavage site of spermidine [Keinaenen 2018]; spermine + O2 + H2O -> spermidine + 3-aminopropanal + H2O2 [Keinaenen 2018]
Cofactors in Saccharomyces cerevisiae: FAD (dependent on) [Adachi 2012a, Adachi 2012b]
KM in Saccharomyces cerevisiae: seady-state kinetics and rapid-reaction kinetics of wild-type and mutant enzymes, overview [Adachi 2012a]; steady-state kinetics and rapid-reaction kinetics of wild-type and mutant enzymes, overview [Adachi 2012b]; 0.011 mM for N1-acetylspermine (pH 9.0, 25°C, recombinant wild-type Fms1) [Adachi 2012b]; 0.015 mM for O2 (pH 9.0, 25°C, recombinant mutant N195A, with spermine) [Adachi 2012b]; 0.02 mM for O2 (pH 9.0, 25°C, recombinant mutant N195A, with N1-acetylspermine) [Adachi 2012b]; 0.03 mM for N1-acetylspermine (pH 9.0, 25°C, recombinant mutant D94N) [Adachi 2012b]; 0.0436 mM for O2 (pH 9.0, 25°C, recombinant wild-type Fms1, with N1-acetylspermine) [Adachi 2012b]; 0.091 mM for O2 (pH 9.0, 25°C, recombinant wild-type Fms1, with spermine) [Adachi 2012b]; 0.097 mM for O2 (pH 9.0, 25°C, recombinant mutant D94N, with N1-acetylspermine) [Adachi 2012b]; 0.104 mM for N1-acetylspermine (pH 9.0, 25°C, recombinant mutant N195A) [Adachi 2012b]; 0.118 mM for spermine (pH 9.35, 25°C, recombinant wild-type Fms1) [Adachi 2012b]; 0.127 mM for spermine (pH 9.35, 25°C, recombinant mutant N195A) [Adachi 2012b]; 0.192 mM for O2 (pH 9.0, 25°C, recombinant mutant D94N, with spermine) [Adachi 2012b]; 0.32 mM for spermine (pH 9.35, 25°C, recombinant mutant D94N) [Adachi 2012b]; 0.061 mM for (3S,3'S)-dimethylspermine (pH 7.4, 25°C) [Keinaenen 2018]; 0.077 mM for spermine (pH 7.4, 25°C) [Keinaenen 2018]; 0.098 mM for (3R,3'R)-dimethylspermine (pH 7.4, 25°C) [Keinaenen 2018]
kcat in Saccharomyces cerevisiae: 2 s-1 for spermine (pH 9.35, 25°C, recombinant mutant D94N) [Adachi 2012b]; 4.9 s-1 for spermine (pH 9.35, 25°C, recombinant mutant N195A) [Adachi 2012b]; 8.1 s-1 for N1-acetylspermine (pH 9.0, 25°C, recombinant mutant N195A) [Adachi 2012b]; 9.7 s-1 for N1-acetylspermine (pH 9.0, 25°C, recombinant mutant D94N) [Adachi 2012b]; 15.1 s-1 for N1-acetylspermine (pH 9.0, 25°C, recombinant wild-type Fms1) [Adachi 2012b]; 39 s-1 for spermine (pH 9.35, 25°C, recombinant wild-type Fms1) [Adachi 2012b]; 0.77 s-1 for (3R,3'R)-dimethylspermine (pH 7.4, 25°C) [Keinaenen 2018]; 1.85 s-1 for (3S,3'S)-dimethylspermine (pH 7.4, 25°C) [Keinaenen 2018]; 31.1 s-1 for spermine (pH 7.4, 25°C) [Keinaenen 2018]
kcat/KM in Saccharomyces cerevisiae: 4.1 mM-1 s-1 for spermine (pH 9.35, 25°C, recombinant mutant D94N) [Adachi 2012b]; 38.5 mM-1 s-1 for spermine (pH 9.35, 25°C, recombinant mutant N195A) [Adachi 2012b]; 78 mM-1 s-1 for N1-acetylspermine (pH 9.0, 25°C, recombinant mutant N195A) [Adachi 2012b]; 100 mM-1 s-1 for O2 (pH 9.0, 25°C, recombinant mutant D94N, with N1-acetylspermine) [Adachi 2012b]; 104 mM-1 s-1 for O2 (pH 9.0, 25°C, recombinant mutant D94N, with spermine) [Adachi 2012b]; 320 mM-1 s-1 for N1-acetylspermine (pH 9.0, 25°C, recombinant mutant D94N) [Adachi 2012b]; 327 mM-1 s-1 for O2 (pH 9.0, 25°C, recombinant mutant N195A, with spermine) [Adachi 2012b]; 330 mM-1 s-1 for spermine (pH 9.35, 25°C, recombinant wild-type Fms1) [Adachi 2012b]; 358 mM-1 s-1 for O2 (pH 9.0, 25°C, recombinant wild-type Fms1, with N1-acetylspermine) [Adachi 2012b]; 405 mM-1 s-1 for O2 (pH 9.0, 25°C, recombinant mutant N195A, with N1-acetylspermine) [Adachi 2012b]; 428 mM-1 s-1 for O2 (pH 9.0, 25°C, recombinant wild-type Fms1, with spermine) [Adachi 2012b]; 1400 mM-1 s-1 for N1-acetylspermine (pH 9.0, 25°C, recombinant wild-type Fms1) [Adachi 2012b]; 7.9 mM-1 s-1 for (3R,3'R)-dimethylspermine (pH 7.4, 25°C) [Keinaenen 2018]; 30 mM-1 s-1 for (3S,3'S)-dimethylspermine (pH 7.4, 25°C) [Keinaenen 2018]; 400 mM-1 s-1 for spermine (pH 7.4, 25°C) [Keinaenen 2018]
Function in Saccharomyces cerevisiae: the overall catalytic reactions of flavoprotein oxidases such as Fms1 can be divided into reductive and oxidative half-reactions. In the reductive half-reaction, binding of the oxidized substrate is followed by transfer of a hydride equivalent to the flavin to form reduced flavin and oxidized substrate. In the oxidative half-reaction, the reduced flavin is oxidized by molecular oxygen to form H2O2, the oxidized amine then dissociates from the enzyme. A moiety with a pKa value of 7.2-8.3 must be unprotonated for amine oxidation [Adachi 2012a]; the active site of Fms1 contains three amino acid residues positioned to interact with the polyamine substrate, His67, Asn195, and Asp94. These three residues form a hydrogen-bonding triad with Asn195 being the central residue. His67 is important both for interacting with the substrate and for maintaining the hydrogen bonds in the triad [Adachi 2012b]; physiological function (flavoprotein Fms1 catalyzes the oxidation of spermine in the biosynthetic pathway for pantothenic acid) [Adachi 2012b]
Localisation in Saccharomyces cerevisiae: peroxisome [Keinaenen 2018]
Variants in Saccharomyces cerevisiae: H67A (site-directed mutagenesis, the mutant shows a 2-3fold reduced first-order rate constant for flavin reduction and slightly altered kinetics compared to the wild-type enzyme) [Adachi 2012a]; H67N (site-directed mutagenesis, the mutant shows a 2-3fold reduced first-order rate constant for flavin reduction and slightly altered kinetics compared to the wild-type enzyme) [Adachi 2012a]; H67Q (site-directed mutagenesis, the mutant shows a 2-3fold reduced first-order rate constant for flavin reduction and slightly altered kinetics compared to the wild-type enzyme) [Adachi 2012a]; D94N (site-directed mutagenesis, the mutation primarily affects the reductive half-reaction. The mutant shows 20-40fold reduced rate constant for flavin reduction with spermine and 450fold with N1-acetylspermine compared to the wild-type enzyme) [Adachi 2012b]; N195A (site-directed mutagenesis, the mutation primarily affects the reductive half-reaction. The mutant shows 20-40fold reduced rate constant for flavin reduction with spermine and 450fold with N1-acetylspermine compared to the wild-type enzyme. Mutant N195A enzyme shows structure with a molecule of tetraethylene glycol in the active site, the mutation has no effect on the protein structure) [Adachi 2012b]
pH optimum in Saccharomyces cerevisiae: 9 (substrate N1-acetylspermine) [Adachi 2012a, Adachi 2012b]; 9.35 (substrate spermine) [Adachi 2012a, Adachi 2012b]
pH range in Saccharomyces cerevisiae: pH profile for the reductive half-reaction of Fms1, a moiety with a pKa value of 7.2-8.3 must be unprotonated for amine oxidation, overview [Adachi 2012a]
Temperature optimum in Saccharomyces cerevisiae: 25 °C (assay at) [Adachi 2012a, Adachi 2012b]
Crystal structure in Saccharomyces cerevisiae: purified recombinant enzyme mutant H67Q, sitting drop vapor diffusion method, mixing of protein solution, in 25 mM HEPES, pH 7.5, in a 1:1 ratio with buffer containing 20% w/v PEG 3350, 0.2 M sodium acetate, and 0.1 M bis-Tris propane, pH 7.5, X-ray diffraction structure determination and analysis at 2.4 A resolution, molecular replacement [Adachi 2012a]; purified recombinant enzyme mutant N195A, sitting drop vapour diffusion method, mixing of protein solution, containing 25 mM HEPES, 25 mM NaCl, and 2% glycerol, pH 7.5, in a 1:1 ratio with buffer containing 30 mM diethylene glycol, 30 mM triethylene glycol, 30 mM tetraethylene glycol, 30 mM pentaethylene glycol, 10% ethylene glycol, 20% PEG 8000, and 0.1 MES-imidazole, pH 6.5, 1 week, X-ray diffraction structure determination and analysis at 2.0 A resolution [Adachi 2012b]
Cloning in Saccharomyces cerevisiae: recombinant expression of His-tagged wild-type and mutant enzymes [Adachi 2012a]; recombinant expression of wild-type and mutant enzymes [Adachi 2012b]
Purification in Saccharomyces cerevisiae: recombinant His-tagged wild-type and mutant enzymes by nickel affinity chhromatography [Adachi 2012a]; recombinant wild-type and mutant enzymes [Adachi 2012b]
Application in Saccharomyces cerevisiae: synthesis (application of simple guide molecules, being either covalently attached to polyamines or used as a supplement to the substrate mixtures, for controlling the enzyme's regioselectivity and stereospecificity) [Keinaenen 2018]
Natural substrates and products in Mus musculus: N,N'-dibenzyl-1,4-diaminobutane + O2 + H2O -> ? + H2O2 (slow substrate) [Tormos 2012]; N1-acetylspermine + O2 + H2O -> spermidine + 3-acetamidopropanal + H2O2 [Tormos 2012]; spermine + O2 + H2O -> spermidine + 3-aminopropanal + H2O2 (slow substrate) [Tormos 2012]
Cofactors in Mus musculus: FAD (dependent on) [Tormos 2012]
KM in Mus musculus: steady-state kinetics [Tormos 2012]; 0.027 mM for N,N'-dibenzyl-1,4-diaminobutane (pH 8.6, 30°C, recombinant wild-type enzyme) [Tormos 2012]; 0.04 mM for spermine (pH 10.0, 30°C, recombinant mutant H64N) [Tormos 2012]; 0.05 mM for N1-acetylspermine (pH 10.0, 30°C, recombinant mutant H64A) [Tormos 2012]; 0.053 mM for N1-acetylspermine (pH 10.0, 30°C, recombinant mutant H64Q) [Tormos 2012]; 0.07 mM for O2 (pH 10.0, 30°C, recombinant wild-type enzyme, with spermine) [Tormos 2012]; 0.13 mM for N,N'-dibenzyl-1,4-diaminobutane (pH 8.6, 30°C, recombinant mutant H64Q) [Tormos 2012]; 0.15 mM for O2 (pH 8.6, 30°C, recombinant mutants H64A and H64Q, with N,N'-dibenzyl-1,4-diaminobutane) [Tormos 2012]; 0.16 mM for spermine (pH 10.0, 30°C, recombinant wild-type enzyme) [Tormos 2012]; 0.16 mM for O2 (pH 8.6, 30°C, recombinant wild-type enzyme, with N,N'-dibenzyl-1,4-diaminobutane) [Tormos 2012]; 0.2 mM for O2 (pH 8.6, 30°C, recombinant mutant H64N, with N,N'-dibenzyl-1,4-diaminobutane) [Tormos 2012]; 0.21 mM for N1-acetylspermine (pH 10.0, 30°C, recombinant wild-type enzyme) [Tormos 2012]; 0.21 mM for spermine (pH 10.0, 30°C, recombinant mutants H64A and H64Q) [Tormos 2012]; 0.24 mM for N1-acetylspermine (pH 10.0, 30°C, recombinant mutant H64N) [Tormos 2012]; 0.27 mM for N,N'-dibenzyl-1,4-diaminobutane (pH 8.6, 30°C, recombinant mutant H64A) [Tormos 2012]; 0.3 mM for O2 (pH 10.0, 30°C, recombinant mutants H64A and H64N, with spermine) [Tormos 2012]; 0.37 mM for N,N'-dibenzyl-1,4-diaminobutane (pH 8.6, 30°C, recombinant mutant H64N) [Tormos 2012]; 0.5 mM for O2 (pH 10.0, 30°C, recombinant mutant H64Q, with spermine) [Tormos 2012]; 39 mM for O2 (pH 10.0, 30°C, recombinant wild-type enzyme and recombinant mutants H64A and H64N, with N1-acetylspermine) [Tormos 2012]; 53 mM for O2 (pH 10.0, 30°C, recombinant mutant H64Q, with N1-acetylspermine) [Tormos 2012]
kcat in Mus musculus: 0.12 s-1 for spermine (pH 10.0, 30°C, recombinant mutant H64N) [Tormos 2012]; 0.16 s-1 for N,N'-dibenzyl-1,4-diaminobutane (pH 8.6, 30°C, recombinant mutant H64A) [Tormos 2012]; 0.2 s-1 for N,N'-dibenzyl-1,4-diaminobutane (pH 8.6, 30°C, recombinant mutant H64Q) [Tormos 2012]; 0.22 s-1 for N,N'-dibenzyl-1,4-diaminobutane (pH 8.6, 30°C, recombinant mutant H64N) [Tormos 2012]; 0.3 s-1 for spermine (pH 10.0, 30°C, recombinant mutant H64A) [Tormos 2012]; 0.34 s-1 for spermine (pH 10.0, 30°C, recombinant mutant H64Q) [Tormos 2012]; 0.9 s-1 for N,N'-dibenzyl-1,4-diaminobutane (pH 8.6, 30°C, recombinant wild-type enzyme) [Tormos 2012]; 3.1 s-1 for N1-acetylspermine (pH 10.0, 30°C, recombinant mutant H64A) [Tormos 2012]; 4.1 s-1 for N1-acetylspermine (pH 10.0, 30°C, recombinant mutant H64N) [Tormos 2012]; 4.5 s-1 for N1-acetylspermine (pH 10.0, 30°C, recombinant mutant H64Q) [Tormos 2012]; 4.7 s-1 for spermine (pH 10.0, 30°C, recombinant wild-type enzyme) [Tormos 2012]; 49 s-1 for N1-acetylspermine (pH 10.0, 30°C, recombinant wild-type enzyme) [Tormos 2012]
kcat/KM in Mus musculus: 0.08 mM-1 s-1 for O2 (pH 10.0, 30°C, recombinant mutant H64A, with N1-acetylspermine) [Tormos 2012]; 0.09 mM-1 s-1 for O2 (pH 10.0, 30°C, recombinant mutant H64Q, with N1-acetylspermine) [Tormos 2012]; 0.11 mM-1 s-1 for O2 (pH 10.0, 30°C, recombinant mutant H64N, with N1-acetylspermine) [Tormos 2012]; 0.4 mM-1 s-1 for O2 (pH 10.0, 30°C, recombinant mutant H64N, with spermine) [Tormos 2012]; 0.6 mM-1 s-1 for N,N'-dibenzyl-1,4-diaminobutane (pH 8.6, 30°C, recombinant mutants H64A and H64N) [Tormos 2012]; 0.7 mM-1 s-1 for O2 (pH 10.0, 30°C, recombinant mutant H64Q, with spermine) [Tormos 2012]; 1 mM-1 s-1 for O2 (pH 10.0, 30°C, recombinant mutants H64A and H64N, with spermine) [Tormos 2012]; 1 mM-1 s-1 for O2 (pH 8.6, 30°C, recombinant mutant H64A, with N,N'-dibenzyl-1,4-diaminobutane) [Tormos 2012]; 1.1 mM-1 s-1 for O2 (pH 8.6, 30°C, recombinant mutant H64N, with N,N'-dibenzyl-1,4-diaminobutane) [Tormos 2012]; 1.3 mM-1 s-1 for O2 (pH 10.0, 30°C, recombinant wild-type enzyme, with N1-acetylspermine) [Tormos 2012]; 1.4 mM-1 s-1 for spermine (pH 10.0, 30°C, recombinant mutant H64A) [Tormos 2012]; 1.4 mM-1 s-1 for O2 (pH 8.6, 30°C, recombinant mutant H64Q, with N,N'-dibenzyl-1,4-diaminobutane) [Tormos 2012]; 1.6 mM-1 s-1 for spermine (pH 10.0, 30°C, recombinant mutant H64N) [Tormos 2012]; 1.6 mM-1 s-1 for N,N'-dibenzyl-1,4-diaminobutane (pH 8.6, 30°C, recombinant mutant H64Q) [Tormos 2012]; 3 mM-1 s-1 for spermine (pH 10.0, 30°C, recombinant mutant H64Q) [Tormos 2012]; 5.5 mM-1 s-1 for O2 (pH 8.6, 30°C, recombinant wild-type enzyme, with N,N'-dibenzyl-1,4-diaminobutane) [Tormos 2012]; 17 mM-1 s-1 for N1-acetylspermine (pH 10.0, 30°C, recombinant mutant H64N) [Tormos 2012]; 29 mM-1 s-1 for spermine (pH 10.0, 30°C, recombinant wild-type enzyme) [Tormos 2012]; 33 mM-1 s-1 for N,N'-dibenzyl-1,4-diaminobutane (pH 8.6, 30°C, recombinant wild-type enzyme) [Tormos 2012]; 62 mM-1 s-1 for N1-acetylspermine (pH 10.0, 30°C, recombinant mutant H64A) [Tormos 2012]; 66 mM-1 s-1 for O2 (pH 10.0, 30°C, recombinant wild-type enzyme, with spermine) [Tormos 2012]; 84 mM-1 s-1 for N1-acetylspermine (pH 10.0, 30°C, recombinant mutant H64Q) [Tormos 2012]; 230 mM-1 s-1 for N1-acetylspermine (pH 10.0, 30°C, recombinant wild-type enzyme) [Tormos 2012]
Function in Mus musculus: His64 hydrogen bonds to the reactive nitrogen in the polyamine substrate [Tormos 2012]
Localisation in Mus musculus: peroxisome [Tormos 2012]
Variants in Mus musculus: H64A (site-directed mutagenesis, the mutant shows reduced activity compared to the wild-type enzyme) [Tormos 2012]; H64N (site-directed mutagenesis, the mutant shows reduced activity compared to the wild-type enzyme) [Tormos 2012]; H64Q (site-directed mutagenesis, the mutant shows reduced activity compared to the wild-type enzyme) [Tormos 2012]
pH optimum in Mus musculus: 8.6-10 (assay at) [Tormos 2012]
Temperature optimum in Mus musculus: 30 °C (assay at) [Tormos 2012]
Cloning in Mus musculus: DNA and amino acid sequence determination and analysis, recombinant expression of wild-type and mutant enzymes [Tormos 2012]
Substrates and products in Branchiostoma japonicum: Bjpao1 shows no activity with N1-acetylspermine [Wang 2016]; Bjpao2 shows no activity with spermine [Wang 2016]; N1-acetylspermine + O2 + H2O -> spermidine + 3-acetamidopropanal + H2O2 [Wang 2016]; spermidine + O2 + H2O -> putrescine + 3-aminopropanal + H2O2 [Wang 2016]; spermine + O2 + H2O -> spermidine + 3-aminopropanal + H2O2 [Wang 2016]
Inhibitors (-) in Branchiostoma japonicum: N1,N4-bis(2,3-butadienyl)-1,4-butanediamine (2.5 mM, 50% inhibition of spermidine oxidation, 70% inhibition of N1-acetylspermine oxidation; 2.5 mM, 50% inhibition of spermidine oxidation, 70% inhibition of spermine oxidation) [Wang 2016]
KM in Branchiostoma japonicum: 0.007 mM for spermidine (37°C, pH 9.5, wild-type enzyme) [Wang 2016]; 0.00836 mM for spermine (37°C, pH 8.5, wild-type enzyme) [Wang 2016]; 0.012 mM for spermine (37°C, pH 8.5, mutant enzyme T460S) [Wang 2016]; 0.0124 mM for spermidine (37°C, pH 9.5, wild-type enzyme) [Wang 2016]; 0.013 mM for spermine (37°C, pH 8.5, mutant enzyme T460Y) [Wang 2016]; 0.016 mM for spermidine (37°C, pH 9.5, mutant enzyme K301M) [Wang 2016]; 0.017 mM for spermine (37°C, pH 8.5, mutant enzyme K301M) [Wang 2016]; 0.017 mM for spermidine (37°C, pH 9.5, mutant enzyme T460Y) [Wang 2016]; 0.019 mM for spermidine (37°C, pH 9.5, mutant enzyme H64E) [Wang 2016]; 0.019 mM for spermidine (37°C, pH 9.5, mutant enzyme T460S) [Wang 2016]; 0.02 mM for spermidine (37°C, pH 9.5, mutant enzyme T467Y) [Wang 2016]; 0.021 mM for spermidine (37°C, pH 9.5, mutant enzyme H64Q) [Wang 2016]; 0.0229 mM for spermidine (37°C, pH 9.5, mutant enzyme H69Q) [Wang 2016]; 0.024 mM for spermine (37°C, pH 8.5, mutant enzyme H64E) [Wang 2016]; 0.025 mM for spermidine (37°C, pH 9.5, mutant enzyme H69E) [Wang 2016]; 0.0269 mM for spermine (37°C, pH 8.5, mutant enzyme H64Q) [Wang 2016]; 0.031 mM for spermidine (37°C, pH 9.5, mutant enzyme K315M) [Wang 2016]; 0.0369 mM for N1-acetylspermine (37°C, pH 8.0, wild-type enzyme) [Wang 2016]; 0.043 mM for N1-acetylspermine (37°C, pH 8.0, mutant enzyme K315M) [Wang 2016]; 0.046 mM for N1-acetylspermine (37°C, pH 8.0, mutant enzyme T467Y) [Wang 2016]; 0.058 mM for N1-acetylspermine (37°C, pH 8.0, mutant enzyme T467S) [Wang 2016]; 0.062 mM for N1-acetylspermine (37°C, pH 8.0, mutant enzyme H69E) [Wang 2016]; 0.071 mM for N1-acetylspermine (37°C, pH 8.0, mutant enzyme H69Q) [Wang 2016]; 0.182 mM for spermidine (37°C, pH 9.5, mutant enzyme T467S) [Wang 2016]
Source tissue in Branchiostoma japonicum: gill [Wang 2016]; hepatic cecum [Wang 2016]; hindgut [Wang 2016]; muscle [Wang 2016]; notochord [Wang 2016]; notochord (Bjpao1 is predominantly expressed in the notochord, testis and ovary) [Wang 2016]; ovary [Wang 2016]; ovary (Bjpao1 is predominantly expressed in the notochord, testis and ovary) [Wang 2016]; testis [Wang 2016]; testis (Bjpao1 is predominantly expressed in the notochord, testis and ovary) [Wang 2016]
Variants in Branchiostoma japonicum: H64E (Vmax values for mutant enzyme with substrate spermine or spermidine are lower than Vmax values for wild-type enzym. Km values for mutant enzyme with substrate spermine or spermidine are higher than Km values for wild-type enzym) [Wang 2016]; H64Q (Vmax values for mutant enzyme with substrate spermine or spermidine are lower than Vmax values for wild-type enzym. Km values for mutant enzyme with substrate spermine or spermidine are higher than Km values for wild-type enzym) [Wang 2016]; H69E (compared with the wild-type enzyme the mutant enzyme shows lower Vmax values and higher Km-values for the substrates spermidine and N1-acetylspermine) [Wang 2016]; H69Q (compared with the wild-type enzyme the mutant enzyme shows lower Vmax values and higher Km-values for the substrates spermidine and N1-acetylspermine) [Wang 2016]; K301M (Vmax values for mutant enzyme with substrate spermine or spermidine are lower than Vmax values for wild-type enzym. Km values for mutant enzyme with substrate spermine or spermidine are higher than Km values for wild-type enzym) [Wang 2016]; K315M (compared with the wild-type enzyme the mutant enzyme shows lower Vmax values and higher Km-values for the substrates spermidine and N1-acetylspermine) [Wang 2016]; T460S (Vmax values for mutant enzyme with substrate spermine or spermidine are lower than Vmax values for wild-type enzym. Km values for mutant enzyme with substrate spermine or spermidine are higher than Km values for wild-type enzym) [Wang 2016]; T460Y (Vmax values for mutant enzyme with substrate spermine or spermidine are lower than Vmax values for wild-type enzym. Km values for mutant enzyme with substrate spermine or spermidine are higher than Km values for wild-type enzym) [Wang 2016]; T467S (compared with the wild-type enzyme the mutant enzyme shows lower Vmax values and higher Km-values for the substrates spermidine and N1-acetylspermine) [Wang 2016]; T467Y (compared with the wild-type enzyme the mutant enzyme shows lower Vmax values and higher Km-values for the substrates spermidine and N1-acetylspermine) [Wang 2016]
Subunits in Branchiostoma japonicum: x * 56000, SDS-PAGE [Wang 2016]; x * 59000, SDS-PAGE [Wang 2016]
pH optimum in Branchiostoma japonicum: 8 (substrate: N1-acetylspermine) [Wang 2016]; 8.5 (substrate: spermine) [Wang 2016]; 9 (substrate: spermidine) [Wang 2016]
Temperature optimum in Branchiostoma japonicum: 30-37 °C [Wang 2016]
pI in Branchiostoma japonicum: 4.9 (calculated from sequence) [Wang 2016]; 5.13 (calculated from sequence) [Wang 2016]
Cloning in Branchiostoma japonicum: wild-type and mutant enzymes expressed in Escherichia coli [Wang 2016]
Substrates and products in Ascaris suum: benzylamidine + O2 + H2O -> ? [Müller 1992]; N-acetylated polyamines and diamines, e.g. N1-acetylspermidine, N8-acetylspermidine, N-acetylspermine, N1,N12-diacetylspermine, putrescine, cadaverine and histamine, are not accepted as substrates. Bis(benzyl)polyamines, such as MDL 27695 and MDL 27391, are not substrates [Müller 1992]; norspermidine + O2 + H2O -> ? [Müller 1992]; norspermine + O2 + H2O -> ? [Müller 1992]; spermidine + O2 + H2O -> putrescine + 3-aminopropanal + H2O2 [Müller 1992]; spermine + O2 + H2O -> spermidine + 3-aminopropanal + H2O2 [Müller 1992]; tryptamine + O2 + H2O -> ? [Müller 1992]
Cofactors in Ascaris suum: FAD [Müller 1992]
Metals and ions in Ascaris suum: copper and iron are not cofactors [Müller 1992]
Inhibitors (-) in Ascaris suum: dithioerythritol (up to 0.010 mM increase the enzyme activity, higher concentrations inhibit) [Müller 1992]; dithiothreitol (up to 0.010 mM increase the enzyme activity, higher concentrations inhibit) [Müller 1992]; Iproniazid (0.01 mM, 87% inhibition) [Müller 1992]; isoniazid (0.01 mM, 81% inhibition) [Müller 1992]; MDL 27391 [Müller 1992]; MDL 27695 [Müller 1992]; the polyamine oxidase inhibitor MDL 72527 has no effect on the parasite polyamine oxidase activity [Müller 1992]; NEM (0.01 mM, 85% inhibition) [Müller 1992]; MDL 72145 (inhibited in a time-dependent manner. Half-life under saturation conditions is 0.8 min. MDL 72145 might be a chemical lead compound for the design of new chemotherapeutic agents against nematode infections) [Müller 1996]; MDL 72527 (the specific inhibitor of mammalian polyamine oxidase, has no effect on the Ascaris suum enzyme) [Müller 1996]
Ki in Ascaris suum: 0.02 mM for MDL 27695 (pH 8.5, 37°C) [Müller 1992]; 0.0009 mM for MDL 72145 [Müller 1996]
KM in Ascaris suum: 0.35 mM for spermine (pH 8.5, 37°C) [Müller 1992]; 0.66 mM for spermidine (pH 8.5, 37°C) [Müller 1992]; 1.6 mM for benzylamidine (pH 8.5, 37°C) [Müller 1992]; 2 mM for norspermine (pH 8.5, 37°C) [Müller 1992]; 2.5 mM for tryptamine (pH 8.5, 37°C) [Müller 1992]; 5 mM for norspermidine (pH 8.5, 37°C) [Müller 1992]
Specific activity in Ascaris suum: 2.3 µmol/min/mg [Müller 1992]
Subunits in Ascaris suum: x * 66000, SDS-PAGE [Müller 1992]
Molecular weight in Ascaris suum: 66000 Da (x * 66000, SDS-PAGE) [Müller 1992]
pH optimum in Ascaris suum: 8.5 [Müller 1992]
pI in Ascaris suum: 7.8 (isoelectric focusing) [Müller 1992]
Thermal stability in Ascaris suum: 30 °C (60 min, complete loss of activity) [Müller 1992]; 37 °C (60 min, complete loss of activity) [Müller 1992]; 42 °C (60 min, complete loss of activity) [Müller 1992]; 56 °C (60 min, complete loss of activity) [Müller 1992]
Storage in Ascaris suum: -20°C, stable for 2 days (minimal loss of activity), complete loss of enzyme activity after 14 days [Müller 1992]
Application in Ascaris suum: medicine (the inhibitor MDL 72145 might be a chemical lead compound for the design of new chemotherapeutic agents against nematode infections) [Müller 1996]
Substrates and products in Oryza sativa: N1-acetylspermine + O2 + H2O -> spermidine + 3-acetamidopropanal + H2O2 [Liu 2014]; norspermine + O2 + H2O -> ? (the recombinant OsPAO1 enzyme prefers therospermine as a substrate at pH 6.0 and spermine at pH 8.5) [Liu 2014]; spermine + O2 + H2O -> spermidine + 3-aminopropanal + H2O2 (the recombinant OsPAO1 enzyme prefers therospermine as a substrate at pH 6.0 and spermine at pH 8.5) [Liu 2014]; thermospermine + O2 + H2O -> ? (the recombinant OsPAO1 enzyme prefers therospermine as a substrate at pH 6.0 and spermine at pH 8.5) [Liu 2014]
KM in Oryza sativa: 0.0037 mM for thermospermine (pH 6.0, 30°C) [Liu 2014]; 0.0049 mM for spermine (pH 6.0, 30°C) [Liu 2014]; 0.0061 mM for spermine (pH 8.5, 30°C) [Liu 2014]; 0.011 mM for norspermine (pH 6.0, 30°C) [Liu 2014]; 0.0145 mM for norspermine (pH 8.5, 30°C) [Liu 2014]; 0.0359 mM for N1-acetylspermine (pH 8.5, 30°C) [Liu 2014]
kcat in Oryza sativa: 0.018 s-1 for norspermine (pH 6.0, 30°C) [Liu 2014]; 0.022 s-1 for N1-acetylspermine (pH 8.5, 30°C) [Liu 2014]; 0.025 s-1 for spermine (pH 6.0, 30°C) [Liu 2014]; 0.036 s-1 for norspermine (pH 8.5, 30°C) [Liu 2014]; 0.043 s-1 for spermine (pH 8.5, 30°C) [Liu 2014]; 0.051 s-1 for thermospermine (pH 6.0, 30°C) [Liu 2014]
kcat/KM in Oryza sativa: 0.61 mM-1 s-1 for N1-acetylspermine (pH 8.5, 30°C) [Liu 2014]; 1.64 mM-1 s-1 for norspermine (pH 6.0, 30°C) [Liu 2014]; 2.48 mM-1 s-1 for norspermine (pH 8.5, 30°C) [Liu 2014]; 5.1 mM-1 s-1 for spermine (pH 6.0, 30°C) [Liu 2014]; 6.4 mM-1 s-1 for spermine (pH 8.5, 30°C) [Liu 2014]; 13.8 mM-1 s-1 for thermospermine (pH 6.0, 30°C) [Liu 2014]
Expression in Oryza sativa: up-regulated (expression of the enzyme OsPAO1 appears to be quite low under physiological conditions, but is markedly induced in rice roots by spermine or thermospermine treatment) [Liu 2014]
Localisation in Oryza sativa: cytoplasm [Liu 2014]
Source tissue in Oryza sativa: root (of seedlings) [Liu 2014]; seedling (root of seedlings) [Liu 2014]
pH optimum in Oryza sativa: 6 (substrate: thermospermine) [Liu 2014]; 8.5 (spermine) [Liu 2014]
Temperature optimum in Oryza sativa: 30 °C (substrate: therospermine) [Liu 2014]; 35 °C (substrate: spermine) [Liu 2014]
Cloning in Oryza sativa: expression in Escherichia coli [Liu 2014]
Natural substrates and products in Selaginella lepidophylla: thermospermine + O2 + H2O -> norspermidine + 3-acetamidopropanal + H2O2 (norspermidine is generated via thermospermine catabolism in Selaginella lepidophylla) [Sagor 2015]
Substrates and products in Selaginella lepidophylla: N1-acetylspermine + O2 + H2O -> spermidine + 3-acetamidopropanal + H2O2 (at pH 8.0, the substrate preference in decreasing order is as follows: spermine / thermospermine, N1-acetylspermine, norspermine, spermidine. At pH 7.0, the substrate preference in decreasing order is as follows: thermospermine, norspermine, spermine, N1-acetylspermine, spermidine) [Sagor 2015]; norspermine + O2 + H2O -> ? (at pH 8.0, the substrate preference in decreasing order is as follows: spermine / thermospermine, N1-acetylspermine, norspermine, spermidine. At pH 7.0, the substrate preference in decreasing order is as follows: thermospermine, norspermine, spermine, N1-acetylspermine, spermidine) [Sagor 2015]; spermidine + O2 + H2O -> putrescine + 3-aminopropanal + H2O2 (reaction is catalyzed at very low rates (at pH 7.0 and at pH 8.0). At pH 8.0, the substrate preference in decreasing order is as follows: spermine / thermospermine, N1-acetylspermine, norspermine, spermidine. At pH 7.0, the substrate preference in decreasing order is as follows: thermospermine, norspermine, spermine, N1-acetylspermine, spermidine) [Sagor 2015]; spermine + O2 + H2O -> spermidine + 3-aminopropanal + H2O2 (at pH 8.0, the substrate preference in decreasing order is as follows: spermine / thermospermine, N1-acetylspermine, norspermine, spermidine. At pH 7.0, the substrate preference in decreasing order is as follows: thermospermine, norspermine, spermine, N1-acetylspermine, spermidine) [Sagor 2015]; thermospermine + O2 + H2O -> norspermidine + ? (at pH 8.0, the substrate preference in decreasing order is as follows: spermine / thermospermine, N1-acetylspermine, norspermine, spermidine. At pH 7.0, the substrate preference in decreasing order is as follows: thermospermine, norspermine, spermine, N1-acetylspermine, spermidine) [Sagor 2015]; thermospermine + O2 + H2O -> norspermidine + 3-acetamidopropanal + H2O2 [Sagor 2019]
Function in Selaginella lepidophylla: physiological function (when PAO5 is expressed in an Arabidopsis thaliana Pao5 mutant, thermospermine level decreases to almost normal values of wild type plants, and norspermidine is produced. The reduced growth phenotype of the mutant strain is cured by the expression of PAO5) [Sagor 2019]
Expression in Selaginella lepidophylla: down-regulated (expression is down-regulated by dehydration stress) [Sagor 2015]; up-regulated (expression is up-regulated by thermospermine treatment) [Sagor 2015]
pH optimum in Selaginella lepidophylla: 7 (substrate: thermospermine) [Sagor 2015]; 8 (substrate: spermine) [Sagor 2015]
Temperature optimum in Selaginella lepidophylla: 30 °C (substrate: spermine) [Sagor 2015]; 35 °C (substrate: thermospermine) [Sagor 2015]
Cloning in Selaginella lepidophylla: production of recombinant SelPAO5 protein in Escherichia coli [Sagor 2015]

Enzyme: EC 1.5.3.17: non-specific polyamine oxidase.
Protein in Saccharomyces cerevisiae: FMS1 (P50264) [Adachi 2012a, Adachi 2012b]; studied in [Keinaenen 2018]
Names used in Saccharomyces cerevisiae: Fms1 [Adachi 2012a, Adachi 2012b, Keinaenen 2018]
Protein in Mus musculus: studied in [Tormos 2012]
Names used in Mus musculus: PAO [Tormos 2012]
Protein in Branchiostoma japonicum: A0A0N7IZL9 [Wang 2016]
Names used in Branchiostoma japonicum: Bjpao1 [Wang 2016]; Bjpao2 [Wang 2016]
Protein in Ascaris suum: studied in [Müller 1992, Müller 1996]
Protein in Oryza sativa: studied in [Liu 2014]
Names used in Oryza sativa: OsPAO1 [Liu 2014]; polyamine oxidase 1 [Liu 2014]
Protein in Selaginella lepidophylla: A0A0M3VGH5 [Sagor 2015, Sagor 2019]
Names used in Selaginella lepidophylla: SelPAO5 [Sagor 2015]; LC036642 [Sagor 2019]; PAO5 [Sagor 2019]

References:
[Müller 1992] Müller, S.; Walter, R.D. Purification and characterization of polyamine oxidase from Ascaris suum (1992), Biochem. J., 1283, 75-80.
[Müller 1996] Müller, S.; Hunter, K.J.; Walter, R.D. Effect of haloallylamines on polyamine oxidase activity and spermine levels in Ascaris suum (1996), Parasitol. Res., 82, 571-573.
[Tormos 2012] Tormos, J.; Henderson Pozzi, M.; Fitzpatrick, P. Mechanistic studies of the role of a conserved histidine in a mammalian polyamine oxidase (2012), Arch. Biochem. Biophys., 528, 45-49.
[Adachi 2012a] Adachi, M.; Taylor, A.; Hart, P.; Fitzpatrick, P. Mechanistic and structural analyses of the role of His67 in the yeast polyamine oxidase Fms1 (2012), Biochemistry, 51, 4888-4897.
[Adachi 2012b] Adachi, M.; Taylor, A.; Hart, P.; Fitzpatrick, P. Mechanistic and structural analyses of the roles of active site residues in yeast polyamine oxidase Fms1: characterization of the N195A and D94N enzymes (2012), Biochemistry, 51, 8690-8697.
[Sagor 2015] Sagor, G.H.; Inoue, M.; Kim, D.W.; Kojima, S.; Niitsu, M.; Berberich, T.; Kusano, T. The polyamine oxidase from lycophyte Selaginella lepidophylla (SelPAO5), unlike that of angiosperms, back-converts thermospermine to norspermidine (2015), FEBS Lett., 589, 3071-3078 .
[Wang 2016] Wang, H.; Liu, B.; Li, H.; Zhang, S. Identification and biochemical characterization of polyamine oxidases in amphioxus Implications for emergence of vertebrate-specific spermine and acetylpolyamine oxidases (2016), Gene, 575, 429-437 .
[Liu 2014] Liu, T.; Kim, D.W.; Niitsu, M.; Berberich, T.; Kusano, T. Oryza sativa polyamine oxidase 1 back-converts tetraamines, spermine and thermospermine, to spermidine (2014), Plant Cell Rep., 33, 143-151 .
[Keinaenen 2018] Keinaenen, T.A.; Grigorenko, N.; Khomutov, A.R.; Huang, Q.; Uimari, A.; Alhonen, L.; Hyvoenen, M.T.; Vepsaelaeinen, J. Controlling the regioselectivity and stereospecificity of FAD-dependent polyamine oxidases with the use of amine-attached guide molecules as conformational modulators (2018), Biosci. Rep., 38, BSR20180527 .
[Sagor 2019] Sagor, G.H.M.; Kusano, T.; Berberich, T. A polyamine oxidase from Selaginella lepidophylla (SelPAO5) can replace AtPAO5 in Arabidopsis through converting thermospermine to norspermidine instead to spermidine (2019), Plants (Basel), 8, 99 .